# Vegfb
Organism: Mus musculus
Protein name: Vascular endothelial growth factor B

Receptors in cell-cell communication lists:
1. Nrp1 (Neuropilin-1): listed by Baccin 2020, Cain 2020, CellTalkDB, ConnectomeDB2025, Ding 2016, LIANA mouse consensus, NicheNet v1, OmniPath ligrecextra, Skelly 2018, Yuzwa 2016; inferred from the human pair; GrowthFactor; secreted ligand; curators' verdict: correct; PMID 22948112, 10409677, 11181169, 409677
2. Flt1 (Vascular endothelial growth factor receptor 1): listed by Baccin 2020, Cain 2020, CellChatDB v2, CellTalkDB, ConnectomeDB2025, Ding 2016, NicheNet v1, Skelly 2018, Yuzwa 2016; VEGF signalling; secreted signaling; KEGG: mmu04370; inferred from the human pair; GrowthFactor; secreted ligand; curators' verdict: correct; PMID 16633338, 21248239, 16616187, 9751730, 97517301
3. Ret (Proto-oncogene tyrosine-protein kinase receptor Ret): listed by Cain 2020, LIANA mouse consensus, OmniPath ligrecextra, Skelly 2018; PMID 32196115
4. Tyro3 (Tyrosine-protein kinase receptor TYRO3): listed by Cain 2020, OmniPath ligrecextra, Skelly 2018
5. Adrb2 (Beta-2 adrenergic receptor): listed by LIANA mouse consensus, NicheNet v1; predicted
6. A0A0R4J0A4: listed by OmniPath ligrecextra; stimulation; PMID 16633338, 97517301, 29397867, 26285753, 10409677, 21071413, 9751730, 11181169, 20501651, 18988627, 23331499
7. Fat1: listed by NicheNet v1; predicted
8. Flt1+Kdr: listed by LIANA mouse consensus
9. Itgb1 (Integrin beta-1): listed by NicheNet v1; predicted